RHEA:72095: (S)-carnitine(out) + Na(+)(out) = (S)-carnitine(in) + Na(+)(in)

Left side:
- (S)-carnitine (outside): CHEBI:11060; formula C7H15NO3, charge 0; SMILES C[N+](C)(C)C[C@@H](O)CC(=O)[O-]
- Na(+) [sodium(1+)] (outside): CHEBI:29101; formula Na, charge 1; SMILES [Na+]
Right side:
- (S)-carnitine (inside): CHEBI:11060; formula C7H15NO3, charge 0; SMILES C[N+](C)(C)C[C@@H](O)CC(=O)[O-]
- Na(+) [sodium(1+)] (inside): CHEBI:29101; formula Na, charge 1; SMILES [Na+]
Reaction SMILES (left to right): C[N+](C)(C)C[C@@H](O)CC(=O)[O-].[Na+]>>C[N+](C)(C)C[C@@H](O)CC(=O)[O-].[Na+]
Status: approved, transport across a membrane, chemically balanced.

Enzymes curated in Swiss-Prot (3 proteins, 3 organisms):
- Homo sapiens (Human): SLC22A5, Organic cation/carnitine transporter 2 (O76082; experimental; PMID:10525100)
- Mus musculus (Mouse): Slc22a5, Organic cation/carnitine transporter 2 (Q9Z0E8; by similarity)
- Rattus norvegicus (Rat): Slc22a5, Organic cation/carnitine transporter 2 (O70594; by similarity)

Literature: PMID:10525100, PMID:10966938
